Relations of Homo sapiens ZNF45 in Comparative Toxicogenomics Database, through Pathway Commons
Gene-to-gene relations here were derived automatically, often by joining two papers through a shared chemical. They need not mean that one gene acts on the other.

ZNF45 has its state changed by AQP7 [PMID 11972053, 32406909]; AQP9 [PMID 11972053, 19341753, 32406909]; AS3MT [PMID 28537708, 32406909]; CTSL [PMID 23968587, 32406909]; GSTO1 [PMID 16930657, 32406909]; PNP [PMID 12928150, 19248796, 32406909]; SLCO1B1 [PMID 16479312, 32406909].
ZNF45 is affected by (S)-colchicine [PMID 24211769]; 4,4'-sulfonyldiphenol [PMID 31601247]; CGP 52608 [PMID 28238834]; N(alpha)-methyl-L-tryptophan [PMID 31054353]; Resveratrol [PMID 23557933]; acrolein [PMID 32699268]; adenine [PMID 24211769]; all-trans-retinoic acid [PMID 33167477]; alpha-pinene [PMID 32699268]; arsenite(3-) [PMID 32406909]; atrazine [PMID 22378314]; cisplatin [PMID 24211769]; cyclosporin A [PMID 25562108]; dioxygen [PMID 24236059]; doxorubicin [PMID 29803840]; ethyl methanesulfonate [PMID 24211769]; etoposide [PMID 24211769]; formaldehyde [PMID 20655997]; hydralazine [PMID 17183730]; hydrogen peroxide [PMID 18951874]; hydroxyurea [PMID 24211769]; leflunomide [PMID 28988120]; methyl methanesulfonate [PMID 23649840, 24211769]; mitomycin C [PMID 24211769]; ozone [PMID 32699268, 35430440].
ZNF45 is affected by sunitinib [PMID 31533062]; valproic acid [PMID 17183730, 25979313, 28001369]; volatile organic compound [PMID 32699268].
ZNF45 is in a complex with G3BP1; RORA.